Deposition of Energy leads to Tissue resident cell activation
Key event relationship 2832, AOP-Wiki
Upstream event: Deposition of Energy
Downstream event: Tissue resident cell activation

Taxa (evidence): human (low), mouse (moderate), rat (moderate)
Life stages: All life stages (moderate)
Sex: Unspecific (moderate)

Part of:
- Deposition of Energy Leading to Learning and Memory Impairment (AOP 483)

Description:
Deposition of energy refers to particles that have sufficient energy to penetrate biological tissue leading to ionization events that can break water molecules and form free radicals. These can damage sensitive macromolecules such as DNA, protein and lipids (Chen, Oyarzabal & Hong, 2016; Mavragani et al., 2016). Ionization events occur from many types of radiation including, X-rays, gamma-rays, alpha particles, beta particles, heavy ions, and neutrons. X-rays and gamma rays induce sparse ionization events and energy is exponentially absorbed by tissues. Conversely, energetic charged particles can cause dense ionization events, leading to clustered damage and secondary ionization events (Niemantsverdriet et al., 2012).
When sufficient energy is deposited it can damage the cellular environment; this releases danger signals either passively when the ionization events induce cell death, or actively by cells undergoing life threatening stress (Denning et al., 2019; Vénéreau, Ceriotti & Bianchi, 2015). These signaling molecules, such as alarmins or damage-associated molecular pattern molecules (DAMPs), promote an inflammatory and regenerative environment by activating tissue resident cells (Chen, Oyarzabal & Hong, 2016; Vénéreau, Ceriotti & Bianchi, 2015). Resident immune cells, such as macrophages and dendritic cells, use pattern recognition receptors on their surfaces to detect alarmins and DAMPs which initiate their activation and proliferation (Chen, Oyarzabal & Hong, 2016; Mavragani et al., 2016). Activated cells can then regulate the recruitment of circulating immune cells and initiate inflammation to remove damaged cells, eliminate harmful stimuli, and promote tissue repair (Schaue et al., 2015; Roh & Sohn, 2018). However, uncontrolled inflammation can then lead to a state of disease progression.

Evidence collection:
The strategy for collating the evidence to support the relationship is described in Kozbenko et al 2022. Briefly, a scoping review methodology was used to prioritize studies based on a population, exposure, outcome, endpoint statement.

Weight of evidence:
Overall Weight of Evidence: Moderate

Biological plausibility:
There is strong biological evidence and mechanistic understanding linking deposition of energy to tissue resident activation. It is widely accepted that deposition of energy can cause the activation of resident tissue cells (Di Maggio et al., 2015; Frey et al., 2015; Mavragani et al., 2016; Multhoff & Radons, 2012; Pinto et al., 2016; Rodel et al., 2012; Schaue et al., 2015; Yahyapour et al., 2018; Zhao & Robbins, 2009; Rienecker et al., 2021). Ionization of local tissue leads to direct tissue damage, reduced cellular homeostasis, genotoxic stress, and oxidative stress (Mavragani et al., 2016; Yahyapour et al., 2018). This damage can initiate tissue resident cell activation (Davies et al., 2013; Langston, Shibata & Horng, 2017; Rienecker et al., 2021). Primary damage and follow-on free-radical events typically occur within microseconds, but the inflammatory response carries on the damage through waves of reactive oxygen species generation as well as cytokine and chemokine release (Schaue et al., 2015). The resultant loss of cellular homeostasis, as well as primary and secondary cellular damage leads to the release of DAMPs (Mavragani et al., 2016; Yahyapour et al., 2018). Resident cells then use pattern recognition receptors to detect DAMPs resulting in their activation through a series of intracellular signaling cascades (Mavragani et al., 2016; Yahyapour et al., 2018).
There are many resident cells that become activated in response to radiation damage including lymphocytes, neutrophils, endothelial cells, and dendritic cells. Among the resident cells, macrophages are present in virtually all tissues and are the first line of defense against foreign pathogens and stressors. Resident macrophages have a ramified morphology with long, dynamic processes and are constantly surveying for signals of injury or infection (Betlazar et al., 2016; Paladini et al., 2021). They are also scavenger cells which engulf metabolites and debris from surrounding apoptotic cells to maintain healthy organs and tissues. When damage is detected, local macrophages become activated and move to the site of injury, where they signal other immune cells and release cytokines, chemokines, and other soluble molecules to mediate wound healing and initiate an inflammatory response (Hladik & Tapio, 2016; Paladini et al., 2021; Yahyapour et al., 2016; Rienecker et al., 2021). Resident macrophages detect endogenous cellular components released from damaged, stressed, or dying cells through pattern recognition receptors such as toll-like receptors (TLRs) (Chen, Oyarzabal & Hong, 2016; Yahyapour et al., 2016). TLRs can detect a wide variety of DAMPs including those potentially formed by deposition of energy ( i.e., oxidized DNA, uric acid, ATP and high-mobility group box 1 protein) (Yahyapour et al., 2016). When TLRs detect DAMPs in the extracellular environment, they initiate intracellular signaling cascades that lead to the nuclear translocation of transcription factors, such as nuclear factor-κB (NF-κB), to induce the production of proinflammatory cytokines and chemokines (Chen, Oyarzabal & Hong, 2016; Yahyapour et al., 2018). The resident macrophages also initiate granulocyte-macrophage colony formation and recruitment of early myeloid progenitors to the site of injury (Schaue et al., 2015).
This response has been shown to occur across organs and tissue types using the same underlying mechanisms (Chen, Oyarzabal & Hong, 2016, Mavragani et al., 2016, Schaue et al., 2015). However, tissues are distinct in the types of activated cells and the resulting inflammatory responses. For example, the liver hosts the largest population of macrophages (Kupper cells) and is enriched with T lymphocytes or natural killer cells (Szabo, Mandrekar & Dolganiuc, 2007). Local Kupper cells use pattern recognition receptors to detect local radiation damage which leads to their activation (Szabo, Mandrekar & Dolganiuc, 2007). Activated cells secrete proinflammatory mediators, recruit macrophages and regulate the response of local T lymphocytes (Szabo, Mandrekar & Dolganiuc, 2007). In the lungs, radiation damage is first detected by local epithelial cells that produce pro-inflammatory mediators including cytokines and reactive oxygen species (Chen et al., 2018). These mediators stimulate mucus secretion by goblet cells and recruit macrophages and dendritic cells to initiate inflammation (Moldoveanu et al., 2009). In some organs, such as the brain, resident immune cells are abundant because the organ is separated from the immune system by the blood brain barrier to protect it from infection by foreign cells (Banks & Erickson, 2010). It has been shown that brain exposure to ionizing radiation can initiate activation of other types of resident immune cells, such as microglia and astrocytes (Betlazar et al., 2016). Microglial cells are the first line of defense in response to radiation damage and become activated in response to DAMPs released from local damaged cells (Betlazar et al., 2016). Microglia cells release pro-inflammatory mediators to regulate an inflammatory response and recruit additional immune cells to the site of injury (Betlazar et al., 2016). Microglia can subsequently induce astrocyte activation via the COX-2 pathway in the presence of a stressor (Betlazar et al., 2016; Cucinotta et al., 2014; Paladini et al., 2021). When damage is detected, astrocytes proliferate and form scar tissue via reactive gliosis (Makale et al., 2017).

Empirical evidence:
The empirical evidence surrounding this KER comes from research using in vitro and in vivo models. All organ systems are vulnerable to tissue resident activation from deposition of energy, however, provided below are consistent example of evidence from brain studies. Tissue resident cell activation is typically determined in the brain through the observation of the activation or proliferation of brain-resident immune cells, microglia and astrocytes.
The data consistently shows that direct deposition of energy can elicit damage to tissues and induce resident immune cell activation. The literature space is populated with studies examining effects of high doses (>2 Gy) of radiation with sparse studies examining effects for lower dose exposures (<1 Gy). Much of the high dose evidence is from work exposing rodent models to doses between 0 and 200 cGy of heavy ions and/or protons via whole body irradiation (Allen et al., 2020; Krukowski et al., 2018a; Parihar et al., 2020; Parihar et al., 2018; Parihar et al., 2016; Poulose et al., 2011; Raber et al., 2019; Sumam et al., 2013). Some studies exposing rodents to high energy particles use high dose ranges (up to 4 Gy) (Cummings et al., 2007; Rola et al., 2008). Also included are studies using high doses (1-10 Gy) of X-rays or gamma rays used in a clinical setting (Acharya et al., 2016; Casciati et al., 2016; Chen et al., 2016; Hua et al., 2012; Hwang et al., 2006; Mizumatsu et al., 2003; Monje et al., 2002; Rola et al., 2007; Rola et al., 2004). In addition, very high-dose studies, using doses up to 25-45 Gy were included which showed consistent tissue resident activation following deposition of energy (Chiang, McBride & Withers, 1993; Dey et al., 2020; Kyrkanides et al., 1999; Moravan et al., 2011).
Dose Concordance
The literature supports the dose-concordance of the relationship between energy deposition and tissue resident cell activation, specifically glial cells, following exposure to ionizing radiation. Some studies, using exposures involving 16O, 48Ti, 4He and protons, observed significant increases in activation at doses of 5, 15, 30 or 50 cGy (Allen et al., 2020; Krukowski et al., 2018a; Parihar et al., 2016; Parihar et al., 2018; Parihar et al., 2020). These studies report an approximate 1.25- to 5-fold increase in microglia markers post-irradiation. Astrocyte activation was not reported in these studies. Other lower dose studies observed a radiation dose-dependent 1.3- to 14-fold increase in markers indicating activation of astrocytes and/or microglia (Casiati et al., 2016; Cummings et al., 2007; Poulose et al., 2011; Raber et al., 2019; Rola et al., 2008; Suman et al., 2013). These studies used 56Fe, protons, 16O or 28 Si, gamma rays and X-rays at doses ranging from 1-4 Gy. Various stressors at moderate doses further support the dose concordance of energy deposition and activation of tissue resident cells (Acharya et al., 2016; Dey et al., 2020; Hua et al., 2012; Monje et al., 2002; Rola et al., 2007; Rola et al., 2004). Consistency in the dose-response relationship was mostly exhibited at the higher doses (2-10 Gy), with reports showing a steady dose-dependent increase in resident tissue activation (Chen et al., 2016; Casciati et al., 2016; Hwang et al., 2006; Rola et al., 2008). With very high doses of radiation (up to 45 Gy), significant increases of GFAP and Mac-I levels in glia are observed (Chiang, McBride & Withers, 1993; Kyrkanides et al., 1999; Mizumatsu et al., 2003; Moravan et al., 2011). Additionally, increase in CD68+ cells have been shown following a total dose of 26 Gy (Dey et al., 2020). Further studies using mouse primary microglial cultures irradiated with X-rays at 10 Gy have shown a 2.5-fold increase in tissue resident cell activation. In vivo mice irradiated with 30 Gy also show a 9-fold increase in microglial activation (Xu et al., 2015). In general, these studies highlight that with an increase in deposited energy larger amounts of primary and secondary tissue damage occurs, which leads to increased proliferation and activation of resident immune cells.
Time Concordance
Many long-term and a few short-term studies find tissue-resident cell activation after deposition of energy. Mice irradiated with 35 Gy of gamma rays show activated astrocytes and microglia 4 h after irradiation (Kyrkanides et al., 1999). Rats irradiated with X-rays at 15 Gy show activation of astrocytes at 6 h (Hwang et al., 2006). Many studies show 1.2- to 3-fold increased activation one or a few days after irradiation in rats and mice (Casciati et al., 2016; Hwang et al., 2006; Kyrkanides et al., 1999; Moravan et al., 2011; Poulose et al., 2011). Furthermore, it has also been shown that activation continues until 1 year, measured after weeks and months, with a maximum 14-fold increase in marker levels shown after 2 months post-irradiation (Acharya et al., 2016; Allen et al., 2020; Casciati et al., 2016; Chiang, McBride & Withers, 1993; Chen et al., 2016; Cummings et al., 2007; Dey et al., 2020; Hua et al., 2012; Kyrkanides et al., 1999; Mizumatsu et al., 2003; Monje et al., 2002; Moravan et al., 2011; Parihar et al., 2020; Parihar et al., 2018; Parihar et al., 2016; Poulose et al., 2011; Raber et al., 2019; Rola et al., 2008; Rola et al., 2004; Suman et al., 2013).
Incidence Concordance
No available data.
Essentiality
Since deposition of energy is a physical stressor, it can be shielded, but chemicals cannot effectively block or decrease it. Thus further research is required to determine the effect of shielding radiation on the activation of tissue resident cells. Since deposited energy initiates events immediately, the removal of deposited energy, a physical stressor, also supports the essentiality of the key event. Studies that do not deposit energy are observed to have no downstream effects.

Uncertainties and inconsistencies:
-
There is no consensus about sex-related responses to radiation exposure and the resulting activation of tissue resident cells. Krukowski et al. (2018a) and Parihar et al. (2020) found that female mice were immune to the effects of 0.3 and 0.5 Gy radiation on cell activation, while Raber et al. (2019) found that only female mice showed increased activated cells after 2 Gy.
-
A large amount of uncertainty surrounds the impact of low-dose ionizing radiation on tissue resident cell activation. More evidence is required to determine the relationship between ionizing radiation at doses < 1 Gy and tissue-resident cell activation.

Known modulating factors:
Modulating factor | Details | Effects on the KER | References
Sex | Male and female mice had different responses in tissue resident cell activation following irradiation. | Male mice typically showed an increase in microglia activation, while female mice showed no significant changes. However, not all studies found this trend. | Krukowski et al., 2018a; Parihar et al., 2020; Raber et al., 2019
Drug | Colony stimulating factor 1 receptor inhibitor PLX5622 (eliminates microglia). | PLX5622 reduced the number of activated microglia. | Acharya et al., 2016; Allen et al., 2020; Krukowski et al., 2018b
Drug | P2X7 receptor (associated with microglial activation) inhibitor Brilliant Blue G. | Treatment attenuated the increase in microglial activation both in vivo and in vitro after irradiation. | Xu et al., 2015
Age | 10-day-old and 10-week-old mice. | At 10 days old, irradiated mice showed increased glial activation, while at 10 weeks old they did not show significant changes in activation. | Casciati et al., 2016
7-, 17- and 27-month-old mice. | Activation of microglia after irradiation decreased as age was increased. | Hua et al., 2012
Genetics | Extracellular SOD knockout mice. | Microglial activation was increased more in SOD knockout mice than wild-type mice after 5 Gy gamma rays. | Rola et al., 2007

Quantitative understanding:
Dose Concordance
The table below provides some representative examples of quantitative linkages between the two key events. It was difficult to identify a general trend across all the studies due to differences in experimental design and reporting of the data. All data is statistically significant unless otherwise stated.
Reference | Experiment description | Result
Suman et al., 2013 | In vivo. 6- to 8-week-old female C57BL/6J mice were irradiated with either 1.6 Gy 56Fe ions or 2 Gy gamma rays (137Cs source) both at 1 Gy/min. GFAP levels in the cerebral cortex measured by immunoblotting were used to indicate astrocyte activation. | GFAP levels increased 2.2-fold in the gamma ray irradiated group and 4.3-fold in the 56Fe ion irradiated group.
Poulose et al., 2011 | In vivo. 2-month-old male Sprague-Dawley rats were irradiated with 5, 50 and 100 cGy 16O particles. GFAP was measured by western blot in the hippocampus. | At maximum, GFAP increased 1.2-fold after 5 and 50 cGy and 1.3-fold after 100 cGy.
Parihar et al., 2016 | In vivo. Male Thy1-EGFP transgenic mice were irradiated with 600 MeV/amu charged particles (16O and 48Ti) (0.05 to 0.25 Gy/min) at 0.05 and 0.3 Gy. Activated glial cells were indicated by ED1 markers through immunostaining. | Number of activated microglia increased with dose, with a greater fold difference following 48Ti radiation than 16O. A maximum 1.9-fold change was observed at 30 cGy 48Ti at 27 weeks.
Parihar et al., 2018 | In vivo. Male C57BL/6J mice were irradiated with He ions at 5 and 30 cGy (5 cGy/min). ED1 cells were used as markers for activated microglia by immunostaining and DAPI counterstaining. | ED1+ cells increased 3.5-fold after 5 cGy and 3.8-fold after 30 cGy, indicating microglial activation.
Parihar et al., 2020 | In vivo. Mice were irradiated with low doses ( ≤≤ 30 cGy) of helium ions. Brain tissue sections were stained to identify microglia activation by CD68+ cells. | A 2.5-fold increase in CD68+ cells was observed in the male irradiated group following 30 cGy irradiation, indicating microglia activation. No increase in CD68+ was seen in the female mice.
Krukowski et al., 2018a | In vivo. C57B16/J mice were exposed to GCR at 0, 15, 50 cGy (252 MeV/amu protons, 249.3 MeV/amu helium ions, and 594.4 MeV/amu oxygen ions). Microglia were stained and levels were measured by Iba-1. | 50 cGy male cohorts showed a significant 3- to 5-fold increase in Iba-1 + cells compared to the controls, indicating activated microglia in the dorsal hippocampus. No change was observed in the females.
Allen et al., 2020 | In vivo. Mice were exposed to 4He irradiation (400 MeV/amu) at 30 cGy. CD68+ cells and Iba-1 immunochemistry were used to measure activated microglia. GFAP was measured to determine astrogliosis. | 1.25-fold change in CD68+ cells was observed in the 30 cGy group compared to the controls. Iba-1+ microglia cells did not change significantly. No change in GFAP expression, a marker indicative of astrogliosis.
Cummings et al., 2007 | In vivo. Sprague-Dawley rats were irradiated with 56Fe ions (600 MeV/amu) with 4 Gy dose. GFAP immunochemistry was used to identify astrogliosis. | There was a significant increase in GFAP+ cells 6 and 12 months post irradiation with 4 Gy.
Rola et al., 2008 | In vivo. Male mice were irradiated with 0.5-4 Gy 56Fe ions. CD68+ cells determined microglia activation and BrdU identified neurogenesis. | Dose dependent increase was observed in BrudU+/CD68+ cells indicating newly born activated microglia. Significant increases of 3.4, 4.4 and 14-fold were observed at 1 Gy, 2 Gy and 4 Gy, respectively.
Raber et al., 2019 | In vivo. Mice were irradiated with 1 GeV protons, 16O or 28Si (0, 25, 50, or 200 cGy). ELISA was used to detect levels of CD68 for activated microglia. | Cortical CD68 levels were increased by 1.7-fold in females irradiated with 200 cGy. This effect was not seen in males.
Hwang et al., 2006 | In vivo and in vitro. Sprague-Dawley rats were irradiated with X-rays at 2-10 Gy and 15 Gy. Immunostaining, RT-PCR and western blot were used to analyze GFAP protein levels. | A dose dependent fold increase of cells with processed morphology was found. A 12- to 29.5-fold increase in activated morphology was observed in an astrocyte mixed-culture irradiated with 0-10 Gy.
Mizumatsu et al., 2003 | In vivo. 2-month-old male C57BL/J6 mice were irradiated with X-rays at 175 cGy/min. New activated microglia in the hippocampus were determined with BrdU and CD68 staining. | A dose-dependent increase in BrdU/CD68+ cells was observed. No cells were activated without irradiation, 14% were after 2 Gy, 38% were after 5 Gy and 54% were after 10 Gy.
Hua et al., 2012 | In vivo. Male FxBN rats were irradiated with 10 Gy of 137Cs gamma rays. CD68 was labelled with ED-1 in the hippocampus to show activated microglia. | The density of ED-1+ microglia increased 2- to 3-fold after 10 Gy.
Rola et al., 2007 | In vivo. 8-week-old C57BL/6J mice were irradiated with 5 Gy X-rays. Microglial generation and activation in the hippocampus was determined by BrdU and CD68 staining. | The number of BrdU/CD68+ cells increased 1.3-fold.
Chen et al., 2016 | In vitro. Human CHME5 microglia were irradiated with 137Cs gamma rays (LET 0.9 keV/µm) delivered over 1-3 min. Activated cells were determined by morphology as well as western blot for CR3/43 and Glut-5 activation markers. | CR3/43 and Glut-5 were both observed after 8 Gy, but just slightly or not at all after 0.5 Gy. At 8 Gy, microglia demonstrated an activated morphology.
Monje et al., 2002 | In vivo. Adult female Fischer 344 rats were irradiated with X-rays at 175 cGy/min with two fractions of 5 Gy. Activated astrocytes and microglia were determined in the hippocampus through GFAP and ED-1 staining, respectively. | The percent of GFAP+ cells increased from 5.4% to 7.4% after 10 Gy. The percent of ED-1+ cells increased from 0% to 22% after 10 Gy.
Casciati et al., 2016 | In vivo. Female and male C57BL/6 mice were irradiated with X-rays. Activated astrocytes and microglia were determined in the hippocampus through GFAP and Iba-1 staining, respectively. | Iba-1+ cells increased 1.5-fold after 2 Gy, while GFAP+ cells increased 1.3-fold after 2 Gy. No changes in GFAP were seen after 0.1 Gy.
Acharya et al., 2016 | In vivo. 6-month-old male C57Bl/6J mice were irradiated with 9 Gy X-rays. Microglia activation was determined by CD68 staining. | In the hippocampus, CD68+ cells increased 1.75-fold, while in the medial prefrontal cortex, they increased 1.25-fold.
Rola et al., 2004 | In vivo. 21-day-old male C57BL/J6 mice were irradiated with 5 Gy X-rays at 1.75 Gy/min. Microglial and astrocyte activation was determined by CD68 and GFAP staining, respectively, double-stained with BrdU for gliogenesis in the subgranular zone. | CD68+ cells increased 2.5-fold, while GFAP+ cells increased 2-fold.
Dey et al., 2020 | In vivo. 6-month-old male C57BL/6J mice received X-ray irradiation in fractions of 8.67 Gy/day (1.10 Gy/min) on alternating days for a total dose of 26 Gy. Activated microglia were determined through CD68 staining in the hippocampus. | In the CA1 region, CD68+ cells increased 3-fold, while in the CA3 region they increased 5-fold.
Chiang, McBride & Withers, 1993 | In vivo. 12-week-old male C3Hf/Sed/Kam mice were irradiated with X-rays (238 cGy/min). Activated astrocytes and microglia were determined through GFAP and Mac-1 immunohistochemistry, respectively. | GFAP+ cells in the hippocampus and corpus callosum increased 1.5-fold after 30 and 36 Gy, and 2-fold after 45 Gy. Mac-1+ cells in the corpus callosum increased after 2 (1.2-fold), 20 (1.9-fold), 30 (2-fold), 36 (1.8-fold) and 45 Gy (2.8-fold).
Kyrkanides et al., 1999 | In vivo. Male C3H/HeN mice were irradiated with 60Co gamma rays (35 Gy, 0.9 Gy/min). Activated astrocytes and microglia were determined through GFAP and Mac-1 immunohistochemistry, respectively. | Mac-1 and GFAP levels both showed greatly increased expression after 35 Gy.
Moravan et al., 2011 | In vivo. 8- to 10-week-old male C57BL/6J mice were irradiated with 137Cs gamma rays at 1.25 Gy/min. GFAP expression was measured by RT-qPCR. | GFAP increased 2- to 3-fold after 25 and 35 Gy, but not significantly after 5 and 15 Gy.
Xu et al., 2015 | In vivo and in vitro. Primary microglia from male BALB/c mice were irradiated with 30 Gy using a 6 MV β-ionizing-ray linear accelerator. Male BALB/c mice were irradiated with 10 Gy X-rays. Microglial cell activation was determined through morphology and Iba-1 immunohistochemistry. | In vitro, 10 Gy resulted in a 2.5-fold increase in activated microglia. In vivo, 30 Gy resulted in a 9-fold increase in activated microglia.
Time Concordance
Reference | Experiment description | Result
Suman et al., 2013 | In vivo. 6- to 8-week-old female C57BL/6J mice were irradiated with either 1.6 Gy 56Fe or 2 Gy 137Cs gamma rays both at 1 Gy/min. GFAP levels in the cerebral cortex measured by immunoblotting were used to indicate astrocyte activation. | GFAP levels were increased 2.2-fold in the gamma irradiated group and 4.3-fold in the 56Fe irradiated group 12 months after exposure.
Poulose et al., 2011 | In vivo. 2-month-old male Sprague-Dawley rats were irradiated with 5, 50 and 100 cGy 16O particles. GFAP was measured by western blot in the hippocampus. | After 36 h, GFAP was increased 1.2-fold after 100 cGy. After 75 days, GFAP increased 1.2-fold after 5 and 50 cGy and 1.3-fold after 100 cGy.
Parihar et al., 2016 | In vivo. Male Thy1-EGFP transgenic mice were irradiated with 600 MeV/amu charged particles (16O and 48Ti) (0.05 to 0.25 Gy/min) at 0.05 and 0.3 Gy. Activated glial cells were indicated by ED1 markers through immunostaining. | ED1+ cells increased ~1.2- to 1.6-fold 15 weeks post 16O irradiation and ~2-fold 27 weeks post irradiation in all 48Ti irradiated groups.
Parihar et al., 2018 | In vivo. Male C57BL/6J mice were irradiated with He ions at 5 and 30 cGy (5 cGy/min). ED1 cells were used as markers for activated microglia by immunostaining and DAPI counterstaining. | 52 weeks after radiation, ED1+ cells increased 3.5-fold and 3.8-fold, indicating microglial activation.
Parihar et al., 2020 | In vivo. Mice were irradiated with low doses ( ≤≤ 30 cGy) of helium ions. Brain tissue sections were stained to identify microglia activation by CD68+ cells. | The number of activated microglia increased by 2.5-fold in the male irradiated group 15 weeks after 30 cGy 4He irradiation.
Allen et al., 2020 | In vivo. Mice were exposed to 4He irradiation (400 MeV/amu) at 30 cGy. CD68+ cells and Iba-1 immunochemistry were used to measure activated microglia. GFAP was measured to determine astrogliosis. | An increase in CD68+ cells was observed 7-8 weeks post-irradiation.
Rola et al., 2008 | In vivo. Male mice were irradiated with 0.5-4 Gy 56Fe ions. CD68+ cells determined microglia activation and BrdU identified neurogenesis. | 2 months post-irradiation, BrdU/CD68+ cells increased up to 14-fold.
Cummings et al., 2007 | In vivo. Sprague-Dawley rats were irradiated with 56Fe ions (600 MeV/amu) with 4 Gy dose. GFAP immunochemistry was used to identify astrogliosis. | There was a significant increase in GFAP+ cells 6 and 12 months post irradiation. A maximum 1.7-fold change was observed 12 months post irradiation compared to the control.
Raber et al., 2019 | In vivo. Mice were irradiated with 1 GeV protons, 16O or 28Si (0, 25, 50, or 200 cGy). ELISA was used to detect levels of CD68 for activated microglia. | 1.7-fold increase in CD68 levels in female mice was seen 3 months following 200 cGy exposure.
Hwang et al., 2006 | In vivo. Sprague-Dawley rats were irradiated with X-rays at 2-10 Gy and 15 Gy. Immunostaining, RT-PCR and western blot were used to analyze GFAP protein levels. | GFAP levels were slightly higher at 6 h post irradiation compared to the initial levels and significantly increased 24 h post-irradiation.
Mizumatsu et al., 2003 | In vivo. 2-month-old male C57BL/J6 mice were irradiated with 10 Gy X-rays at 175 cGy/min. New activated microglia in the hippocampus were determined with BrdU and CD68 staining. | No cells were activated without irradiation or 48 h after irradiation, while up to 50% of cells were activated 2 months after irradiation.
Hua et al., 2012 | In vivo. Male FxBN rats were irradiated with 10 Gy of 137Cs gamma rays. CD68 was labelled with ED-1 in the hippocampus to show activated microglia. | The density of ED-1+ microglia increased 2- to 3-fold after 1 week, and was just slightly increased after 10 weeks.
Chen et al., 2016 | In vitro. Human CHME5 microglia were irradiated with 8 Gy gamma rays (LET 0.9 keV/µm) delivered over 1-3 min. Activated cells were determined by morphology as well as western blot for CR3/43 and Glut-5 activation markers. | Cells demonstrated a normal morphology until 6 days then an activated morphology starting 7 days post-irradiation. Glut-5 was observed after 7,10 and 14 days , while CR3/43 was observed after 2 weeks.
Monje et al., 2002 | In vivo. Adult female Fischer 344 rats were irradiated with X-rays at 175 cGy/min with two fractions of 5 Gy. Activated astrocytes and microglia were determined in the hippocampus through GFAP and ED-1 (labels CD68) staining, respectively. | The percent of GFAP+ cells increased from 5.4% to 7.4% after 2 months. The percent of ED-1+ cells increased from 0% to 22% after 2 months.
Casciati et al., 2016 | In vivo. Female and male C57BL/6 mice were irradiated with 2 Gy X-rays. Activated astrocytes and microglia were determined in the hippocampus through GFAP and Iba-1 staining, respectively. | After 1 day, Iba-1+ cells increased 1.5-fold, while after 6 months, GFAP+ cells increased 1.3-fold.
Acharya et al., 2016 | In vivo. 6-month-old male C57Bl/6J mice were irradiated with 9 Gy X-rays. Microglia activation was determined by CD68 staining. | In the hippocampus, CD68+ cells increased 1.75-fold after 2 and 6 weeks, while in the medial prefrontal cortex they increased 1.25-fold after 6 weeks.
Rola et al., 2004 | In vivo. 21-day-old male C57BL/6J mice were irradiated with 5 Gy X-rays at 1.75 Gy/min. Microglial and astrocyte activation was determined by CD68 and GFAP staining, respectively, double-stained with BrdU for gliogenesis in the subgranular zone. | Both 1 and 3 months post-irradiation, CD68+ cells increased 2.5-fold, while GFAP+ cells increased 2-fold 3 months post-irradiation.
Dey et al., 2020 | In vivo. 6-month-old male C57BL/6J mice received X-ray irradiation in fractions of 8.67 Gy/day at a dose rate of 1.10 Gy/min on alternating days for a total dose of 26 Gy. Activated microglia were determined through CD68 staining in the hippocampus. | Measured 5 weeks post-irradiation, in the CA1 region, CD68+ cells increased 3-fold, while in the CA3 region they increased 5-fold. No significant changes in these areas were observed 15 weeks post-irradiation.
Chiang, McBride & Withers, 1993 | In vivo. 12-week-old male C3Hf/Sed/Kam mice were irradiated with X-rays (238 cGy/min). Activated astrocytes and microglia were determined through GFAP and Mac-1 immunohistochemistry, respectively. ELISA was also used to measure GFAP. | From 30-45 Gy, GFAP was significantly increased 1.2-fold 15 days after irradiation, as well as 120-180 days after irradiation. Similarly, 150 days after irradiation, Mac-1 was increased 1.2- to 3-fold from 2 to 45 Gy.
Kyrkanides et al., 1999 | In vivo. Male C3H/HeN mice were irradiated with 60Co gamma rays (35 Gy, 0.9 Gy/min). Activated astrocytes and microglia were determined through GFAP and Mac-1 immunohistochemistry, respectively. | Mac-1 was first seen increased after 4 h, but peaked at 24 h. GFAP was also first increased after 4 h, and increased throughout the 7 days measured.
Moravan et al., 2011 | In vivo. 8- to 10-week-old male C57BL/6J mice were irradiated with 137Cs gamma rays at 1.25 Gy/min. GFAP expression was measured by RT-qPCR. | GFAP increased 2- to 3-fold after 25 and 35 Gy, but not significantly after 5 and 15 Gy. The significant increases were observed after 1, 30 and 180 days.

Feedback loops:
N/A

Taxonomic applicability:
The domain of applicability is related to any vertebrates and invertebrates with an innate immune system regardless of sex (Beck & Habicht, 1996, Sonetti et al., 1994, Rowley, 1996). The deposition of energy is most detrimental in utero because tissue resident cells and their pro-inflammatory responses can cause permanent tissue damage (Heiervang et al., 2010, McCollough et al., 2007, Kannan et al., 2007).

References:
Acharya, M. M. et al. (2016), "Elimination of microglia improves cognitive function following cranial irradiation", Scientific Reports, Vol. 6/1, Nature Publishing Group, https://doi.org/10.1038/srep31545.
Allen, B. D. et al. (2020), "Mitigation of helium irradiation-induced brain injury by microglia depletion", Journal of Neuroinflammation, Vol. 17/1, Nature, https://doi.org/10.1186/s12974-020-01790-9.
Al Zaman, M. A. and Q. M. R. Nizam. (2022), "Study on Shielding Effectiveness of a Combined Radiation Shield for Manned Long Termed Interplanetary Expeditions", Journal of Space Safety Engineering, Vol. 9/1, Elsevier, Amsterdam, https://doi.org/10.1016/j.jsse.2021.12.003.
Banks, W. A. and M. A. Erickson. (2010), "The blood–brain barrier and immune function and dysfunction", Neurobiology of Disease, Vol. 37/1, Elsevier, Amsterdam, https://doi.org/10.1016/j.nbd.2009.07.031.
Beck, G. and G. S. Habicht. (1996), "Immunity and the Invertebrates", Scientific American, Vol. 275/5, Nature, https://doi.org/10.1038/scientificamerican1196-60.
Betlazar, C. et al. (2016), "The impact of high and low dose ionising radiation on the central nervous system", Redox Biology, Vol. 9, Elsevier, Amsterdam, https://doi.org/10.1016/j.redox.2016.08.002.
Capri, M. et al. (2019), "Recovery from 6‐month spaceflight at the International Space Station: muscle‐related stress into a proinflammatory setting", The FASEB Journal, Vol. 33/4, Wiley, https://doi.org/10.1096/fj.201801625R.
Casciati, A. et al. (2016), "Age-related effects of X-ray irradiation on mouse hippocampus", Oncotarget, Vol. 7/19, https://doi.org/10.18632/oncotarget.8575.
Chen, H. et al. (2016), "Delayed activation of human microglial cells by high dose ionizing radiation", Brain Research, Vol. 1646, Elsevier, Amsterdam, https://doi.org/10.1016/j.brainres.2016.06.002.
Chen, L. et al. (2018), "Inflammatory responses and inflammation-associated diseases in organs", Oncotarget, Vol. 9/6, https://doi.org/10.18632/oncotarget.23208.
Chen, S.-H., E. A. Oyarzabal and J.-S. Hong. (2016), "Critical role of the Mac1/NOX2 pathway in mediating reactive microgliosis-generated chronic neuroinflammation and progressive neurodegeneration", Current Opinion in Pharmacology, Vol. 26, Elsevier, Amsterdam, https://doi.org/10.1016/j.coph.2015.10.001.
Chiang, C. S., W. H. McBride and H. R. Withers. (1993), "Radiation-induced astrocytic and microglial responses in mouse brain", Radiotherapy and Oncology, Vol. 29/1, Elsevier, Amsterdam, https://doi.org/10.1016/0167-8140(93)90174-7.
Cucinotta, F. A. et al. (2014), "Space radiation risks to the central nervous system", Life Sciences in Space Research, Vol. 2, Elsevier, Amsterdam, https://doi.org/10.1016/j.lssr.2014.06.003.
Cummings, P. et al. (2007), "High-energy (hze) radiation exposure causes delayed axonal degeneration and astrogliosis in the central nervous system of rats", Gravitational and Space Research, Vol. 20/2.
Davies, L. C. et al. (2013), "Tissue-resident macrophages", Nature Immunology, Vol. 14/10, Nature, https://doi.org/10.1038/ni.2705.
Denning, N.-L. et al. (2019), "DAMPs and NETs in Sepsis", Frontiers in Immunology, Vol. 10, Frontiers, https://doi.org/10.3389/fimmu.2019.02536.
Dey, D. et al. (2020), "Neurological Impairments in Mice Subjected to Irradiation and Chemotherapy", Radiation Research, Vol. 193/5, BioOne, https://doi.org/10.1667/RR15540.1.
Di Maggio, F. M. et al. (2015), "Portrait of inflammatory response to ionizing radiation treatment", Journal of Inflammation, Vol. 12/1, Nature, https://doi.org/10.1186/s12950-015-0058-3.
Frey, B. et al. (2015), "Modulation of inflammation by low and high doses of ionizing radiation: Implications for benign and malign diseases", Cancer Letters, Vol. 368/2, Elsevier, Amsterdam, https://doi.org/10.1016/j.canlet.2015.04.010.
Heiervang, K. S. et al. (2010), "Effect of low dose ionizing radiation exposure in utero on cognitive function in adolescence", Scandinavian Journal of Psychology, Vol. 51/3, Wiley, https://doi.org/10.1111/j.1467-9450.2010.00814.x.
Hladik, D. and S. Tapio. (2016), "Effects of ionizing radiation on the mammalian brain", Mutation Research - Reviews in Mutation Research, Vol. 770, Elsevier, Amsterdam, https://doi.org/10.1016/j.mrrev.2016.08.003.
Hua, K. et al. (2012), "Regionally Distinct Responses of Microglia and Glial Progenitor Cells to Whole Brain Irradiation in Adult and Aging Rats", PLoS ONE, Vol. 7/12, PLOS, San Francisco, https://doi.org/10.1371/journal.pone.0052728.
Hwang, S. Y. et al. (2006), "Ionizing radiation induces astrocyte gliosis through microglia activation", Neurobiology of Disease, Vol. 21/3, Academic Press, https://doi.org/10.1016/j.nbd.2005.08.006.
Kannan, S. et al. (2007), "Microglial Activation in Perinatal Rabbit Brain Induced by Intrauterine Inflammation: Detection with 11C-(R)-PK11195 and Small-Animal PET", Journal of Nuclear Medicine, Vol. 48/6, https://doi.org/10.2967/jnumed.106.038539.
Krukowski, K. et al. (2018a), "Female mice are protected from space radiation-induced maladaptive responses", Brain, Behavior, and Immunity, Vol. 74, Academic Press Inc., https://doi.org/10.1016/j.bbi.2018.08.008.
Krukowski, K. et al. (2018b), "Temporary microglia-depletion after cosmic radiation modifies phagocytic activity and prevents cognitive deficits", Scientific Reports 2018 8:1, Vol. 8/1, Nature Publishing Group, https://doi.org/10.1038/s41598-018-26039-7.
Kyrkanides, S. et al. (1999), "TNFα and IL-1β mediate intercellular adhesion molecule-1 induction via microglia-astrocyte interaction in CNS radiation injury", Journal of Neuroimmunology, Vol. 95/1–2, Elsevier, Amsterdam, https://doi.org/10.1016/S0165-5728(98)00270-7.
Langston, P. K., M. Shibata and T. Horng. (2017), "Metabolism Supports Macrophage Activation", Frontiers in Immunology, Vol. 8, Frontiers, https://doi.org/10.3389/fimmu.2017.00061.
Makale, M. T. et al. (2017), "Mechanisms of radiotherapy-associated cognitive disability in patients with brain tumours", Nature Reviews Neurology, Vol. 13/1, Nature, https://doi.org/10.1038/nrneurol.2016.185.
Mavragani, I. V. et al. (2016), "Key mechanisms involved in ionizing radiation-induced systemic effects. A current review", Toxicology Research, Vol. 5/1, Oxford University Press, Oxford, https://doi.org/10.1039/c5tx00222b.
McCollough, C. H. et al. (2007), "Radiation Exposure and Pregnancy: When Should We Be Concerned?", RadioGraphics, Vol. 27/4, Radiological Society of North America, Oak Brook, https://doi.org/10.1148/rg.274065149.
Mizumatsu, S. et al. (2003), "Extreme sensitivity of adult neurogenesis to low doses of X-irradiation", Cancer Research, Vol. 63/14.
Moldoveanu, B. et al. (2009), "Inflammatory mechanisms in the lung.", Journal of inflammation research, Vol. 2, pp. 4021–4027, American Association for Cancer Research.
Monje, M. L. et al. (2002), "Irradiation induces neural precursor-cell dysfunction", Nature Medicine, Vol. 8/9, Nature, https://doi.org/10.1038/nm749.
Moravan, M. J. et al. (2011), "Cranial irradiation leads to acute and persistent neuroinflammation with delayed increases in T-cell infiltration and CD11c expression in C57BL/6 mouse brain", Radiation Research, Vol. 176/4, BioOne, https://doi.org/10.1667/RR2587.1.
Multhoff, G. and J. Radons. (2012), "Radiation, Inflammation, and Immune Responses in Cancer", Frontiers in Oncology, Vol. 2, Frontiers, https://doi.org/10.3389/fonc.2012.00058.
Niemantsverdriet, M. et al. (2012), "High and Low LET Radiation Differentially Induce Normal Tissue Damage Signals", International Journal of Radiation Oncology*Biology*Physics, Vol. 83/4, Elsevier, Amsterdam, https://doi.org/10.1016/j.ijrobp.2011.09.057.
Paladini, M. S. et al. (2021), "Microglia depletion and cognitive functions after brain injury: From trauma to galactic cosmic ray", Neuroscience Letters, Vol. 741, Elsevier, Amsterdam, https://doi.org/10.1016/j.neulet.2020.135462.
Parihar, V. K. et al. (2016), "Cosmic radiation exposure and persistent cognitive dysfunction", Scientific Reports, Vol. 6/June, Nature Publishing Group, https://doi.org/10.1038/srep34774.
Parihar, V. K. et al. (2018), "Persistent nature of alterations in cognition and neuronal circuit excitability after exposure to simulated cosmic radiation in mice", Experimental Neurology, Vol. 305, Academic Press Inc., https://doi.org/10.1016/j.expneurol.2018.03.009.
Parihar, V. K. et al. (2020), "Sex-Specific Cognitive Deficits Following Space Radiation Exposure", Frontiers in behavioral neuroscience, Vol. 14, Frontiers, https://doi.org/10.3389/fnbeh.2020.535885.
Patel, R. et al. (2020), "Protons and High-Linear Energy Transfer Radiation Induce Genetically Similar Lymphomas With High Penetrance in a Mouse Model of the Aging Human Hematopoietic System.", International journal of radiation oncology*biology*physics, Vol. 108/4, Elsevier, Amsterdam, https://doi.org/10.1016/j.ijrobp.2020.06.070.
Pinto, A. et al. (2016), "Ionizing radiation modulates human macrophages towards a pro-inflammatory phenotype preserving their pro-invasive and pro-angiogenic capacities", Scientific Reports, Vol. 6/1, Nature, https://doi.org/10.1038/srep18765.
Poulose, S. M. et al. (2011), "Exposure to 16O-particle radiation causes aging-like decrements in rats through increased oxidative stress, inflammation and loss of autophagy", Radiation Research, Vol. 176/6, BioOne, https://doi.org/10.1667/RR2605.1.
Raber, J. et al. (2019), "Combined Effects of Three High-Energy Charged Particle Beams Important for Space Flight on Brain, Behavioral and Cognitive Endpoints in B6D2F1 Female and Male Mice", Frontiers in physiology, Vol. 10, Frontiers, https://doi.org/10.3389/fphys.2019.00179.
Rienecker, K. D. A. et al. (2021), "Microglia: Ally and Enemy in Deep Space", Neuroscience & Biobehavioral Reviews, Vol. 126, https://doi.org/10.1016/j.neubiorev.2021.03.036.
Rodel, F. et al. (2012), "Modulation of Inflammatory Immune Reactions by Low-Dose Ionizing Radiation: Molecular Mechanisms and Clinical Application", Current Medicinal Chemistry, Vol. 19/12, Bentham Science Publishers, https://doi.org/10.2174/092986712800099866.
Roh, J. S. and D. H. Sohn. (2018), "Damage-Associated Molecular Patterns in Inflammatory Diseases.", Immune network, Vol. 18/4, https://doi.org/10.4110/in.2018.18.e27.
Rola, R. et al. (2008), "Hippocampal Neurogenesis and Neuroinflammation after Cranial Irradiation with 56 Fe Particles", Radiation Research, Vol. 169/6, BioOne, https://doi.org/10.1667/RR1263.1.
Rola, R. et al. (2004), "Radiation-induced impairment of hippocampal neurogenesis is associated with cognitive deficits in young mice", Experimental Neurology, Vol. 188/2, Elsevier, Amsterdam, https://doi.org/10.1016/j.expneurol.2004.05.005.
Rola, R. et al. (2007), "Lack of extracellular superoxide dismutase (EC-SOD) in the microenvironment impacts radiation-induced changes in neurogenesis", Free radical biology & medicine, Vol. 42/8, Elsevier, Amsterdam, https://doi.org/10.1016/j.freeradbiomed.2007.01.020.
Rowley, A. F. (1996), "The evolution of inflammatory mediators", Mediators of inflammation, Vol. 5/1, Hindawi, https://doi.org/10.1155/S0962935196000014.
Schaue, D. et al. (2015), "Radiation and inflammation", Seminars in radiation oncology, Vol. 25/1, Elsevier, Amsterdam, https://doi.org/10.1016/j.semradonc.2014.07.007.
Sonetti, D. et al. (1994), "Microglia in invertebrate ganglia", Proceedings of the National Academy of Sciences of the United States of America, Vol. 91/19, National Academy of Science, https://doi.org/10.1073/pnas.91.19.9180.
Suman, S. et al. (2013), "Therapeutic and space radiation exposure of mouse brain causes impaired dna repair response and premature senescence by chronic oxidant production", Aging, Vol. 5/8, https://doi.org/10.18632/aging.100587.
Szabo, G., P. Mandrekar and A. Dolganiuc. (2007), "Innate immune response and hepatic inflammation", Seminars in liver disease, Vol. 27/4, Thieme, https://doi.org/10.1055/s-2007-991511.
Vénéreau, E., C. Ceriotti and M. E. Bianchi. (2015), "DAMPs from Cell Death to New Life", Frontiers in immunology, Vol. 6, Frontiers, https://doi.org/10.3389/fimmu.2015.00422.
Xu, P. et al. (2015), "Extracellular ATP enhances radiation-induced brain injury through microglial activation and paracrine signaling via P2X7 receptor", Brain, Behavior, and Immunity, Vol. 50, Elsevier, Amsterdam, https://doi.org/10.1016/j.bbi.2015.06.020.
Yahyapour, R. et al. (2018), "Radiation-induced inflammation and autoimmune diseases", Military Medical Research, Vol. 5/1, Nature, https://doi.org/10.1186/s40779-018-0156-7.
Zhao, W. and M. Robbins. (2009), "Inflammation and Chronic Oxidative Stress in Radiation-Induced Late Normal Tissue Injury: Therapeutic Implications", Current Medicinal Chemistry, Vol. 16/2, Bentham Science, https://doi.org/10.2174/092986709787002790.